Curated chemical-gene interactions, Comparative Toxicogenomics Database
Organism: organism not stated

The compound results in decreased activity of protein:
- FGR, MAP3K9, PAK4, PI4KA, PI4KB, PIK3C2A, PIK3C2B, PIK3C3, PIK3CA, PIK3CB, PIK3CD, PIK3CG, PRKDC, SYK, YES1 (PMID 21981714)

Compound: 1-(4-((2-(2-aminopyrimidin-5-yl)-7-methyl-4-morpholinothieno(3,2-d)pyrimidin-6-yl)methyl)piperazin-1-yl)-2-hydroxypropan-1-one (MeSH C569670)
